papla-GEM: Reactions with no subsystem (part 5 of 8)
Organism: Papiliotrema laurentii
1432 reactions and 325 genes.

- phosphatidyl-L-serine (1-18:0, 2-18:1) [endoplasmic reticulum membrane] ⇌ phosphatidyl-L-serine (1-18:0, 2-18:1) [vacuolar membrane]. phosphatidyl-L-serine (1-18:0, 2-18:1) transport, ER membrane-vacuolar membrane, no gene assigned.
- H+ + phosphatidyl-L-serine (1-18:0, 2-18:1) → CO2 + phosphatidylethanolamine (1-18:0, 2-18:1) in the vacuolar membrane. PS decarboxylase (1-18:0, 2-18:1), vacuolar membrane, encoded by PAPLA_01262 or PAPLA_02654.
- phosphatidylethanolamine (1-18:0, 2-18:1) [endoplasmic reticulum membrane] ⇌ phosphatidylethanolamine (1-18:0, 2-18:1) [vacuolar membrane]. phosphatidylethanolamine (1-18:0, 2-18:1) transport, ER membrane-vacuolar membrane, no gene assigned.
- phosphatidyl-L-serine (1-18:0, 2-18:1) [endoplasmic reticulum membrane] → 0.79006 phosphatidyl-L-serine backbone [endoplasmic reticulum membrane] + 0.28448 C18:0 chain [cytoplasm] + 0.28246 C18:1 chain [cytoplasm]. phosphatidyl-L-serine (1-18:0, 2-18:1) [endoplasmic reticulum membrane] SLIME rxn, no gene assigned.
- H2O + phosphatidate (1-18:0, 2-18:1) → phosphate + diglyceride (1-18:0, 2-18:1) in the endoplasmic reticulum membrane. PA phosphatase (1-18:0, 2-18:1), endoplasmic reticulum membrane, encoded by PAPLA_05530.
- diglyceride (1-18:0, 2-18:1) + CDP-choline → H+ + CMP + phosphatidylcholine (1-18:0, 2-18:1) in the endoplasmic reticulum membrane. cholinephosphotransferase (1-18:0, 2-18:1), endoplasmic reticulum membrane, encoded by PAPLA_02595.
- H2O + phosphatidylcholine (1-18:0, 2-18:1) → H+ + oleate + 1-acylglycerophosphocholine (18:0) in the endoplasmic reticulum membrane. PC phospholipase B (1-18:0, 2-18:1), endoplasmic reticulum membrane, encoded by PAPLA_03331 or PAPLA_03332.
- phosphatidylcholine (1-18:0, 2-18:1) [endoplasmic reticulum membrane] ⇌ phosphatidylcholine (1-18:0, 2-18:1) [cell envelope]. phosphatidylcholine (1-18:0, 2-18:1) transport, ER membrane-cell envelope, no gene assigned.
- H2O + phosphatidylcholine (1-18:0, 2-18:1) → 1-acylglycerophosphocholine (18:0) + H+ + oleate in the cell envelope. PC phospholipase B (1-18:0, 2-18:1), cell envelope, encoded by PAPLA_05497.
- H2O + phosphatidylcholine (1-18:0, 2-18:1) → choline + H+ + phosphatidate (1-18:0, 2-18:1) in the cell envelope. PC phospholipase D (1-18:0, 2-18:1), cell envelope, encoded by PAPLA_05089 or PAPLA_05090 or PAPLA_05214.
- phosphatidate (1-18:0, 2-18:1) [endoplasmic reticulum membrane] ⇌ phosphatidate (1-18:0, 2-18:1) [cell envelope]. phosphatidate (1-18:0, 2-18:1) transport, ER membrane-cell envelope, no gene assigned.
- phosphatidylcholine (1-18:0, 2-18:1) [endoplasmic reticulum membrane] ⇌ phosphatidylcholine (1-18:0, 2-18:1) [lipid particle]. phosphatidylcholine (1-18:0, 2-18:1) transport, ER membrane-lipid particle, no gene assigned.
- phosphatidylcholine (1-18:0, 2-18:1) [endoplasmic reticulum membrane] ⇌ phosphatidylcholine (1-18:0, 2-18:1) [mitochondrial membrane]. phosphatidylcholine (1-18:0, 2-18:1) transport, ER membrane-mitochondrial membrane, no gene assigned.
- phosphatidylcholine (1-18:0, 2-18:1) [endoplasmic reticulum membrane] → 0.77213 phosphatidylcholine backbone [cytoplasm] + 0.28448 C18:0 chain [cytoplasm] + 0.28246 C18:1 chain [cytoplasm]. phosphatidylcholine (1-18:0, 2-18:1) [endoplasmic reticulum membrane] SLIME rxn, no gene assigned.
- diglyceride (1-18:0, 2-18:1) + CTP → H+ + phosphatidate (1-18:0, 2-18:1) + CDP in the endoplasmic reticulum membrane. DAG kinase (1-18:0, 2-18:1), endoplasmic reticulum membrane, encoded by PAPLA_05258.
- phosphatidate (1-18:0, 2-18:1) [endoplasmic reticulum membrane] ⇌ phosphatidate (1-18:0, 2-18:1) [Golgi membrane]. phosphatidate (1-18:0, 2-18:1) transport, ER membrane-Golgi membrane, no gene assigned.
- phosphatidate (1-18:0, 2-18:1) [endoplasmic reticulum membrane] ⇌ phosphatidate (1-18:0, 2-18:1) [mitochondrial membrane]. phosphatidate (1-18:0, 2-18:1) transport, ER membrane-mitochondrial membrane, no gene assigned.
- phosphatidate (1-18:0, 2-18:1) + CTP + H+ ⇌ CDP-diacylglycerol (1-18:0, 2-18:1) + diphosphate in the mitochondrial membrane. CDP-diacylglycerol synthase (1-18:0, 2-18:1), mitochondrial membrane, encoded by PAPLA_02551.
- phosphatidate (1-18:0, 2-18:1) [endoplasmic reticulum membrane] ⇌ phosphatidate (1-18:0, 2-18:1) [vacuolar membrane]. phosphatidate (1-18:0, 2-18:1) transport, ER membrane-vacuolar membrane, no gene assigned.
- phosphatidate (1-18:0, 2-18:1) + ATP ⇌ ADP + 1,2-diacylglycerol 3-diphosphate (1-18:0, 2-18:1) in the vacuolar membrane. PA kinase (1-18:0, 2-18:1), vacuolar membrane, no gene assigned.
- H2O + 1,2-diacylglycerol 3-diphosphate (1-18:0, 2-18:1) → phosphate + phosphatidate (1-18:0, 2-18:1) + H+ in the vacuolar membrane. DGPP phosphatase (1-18:0, 2-18:1), vacuolar membrane, encoded by PAPLA_05340.
- H2O + phosphatidate (1-18:0, 2-18:1) → phosphate + diglyceride (1-18:0, 2-18:1) in the vacuolar membrane. PA phosphatase (1-18:0, 2-18:1), vacuolar membrane, encoded by PAPLA_05340.
- diglyceride (1-18:0, 2-18:1) [endoplasmic reticulum membrane] ⇌ diglyceride (1-18:0, 2-18:1) [vacuolar membrane]. diglyceride (1-18:0, 2-18:1) transport, ER membrane-vacuolar membrane, no gene assigned.
- oleoyl-CoA + diglyceride (1-18:0, 2-18:1) → CoA + triglyceride (1-18:0, 2-18:1, 3-18:1) in the endoplasmic reticulum membrane. diacylglycerol acyltransferase (1-18:0, 2-18:1, 3-18:1), endoplasmic reticulum membrane, encoded by PAPLA_05949.
- triglyceride (1-18:0, 2-18:1, 3-18:1) [endoplasmic reticulum membrane] → 0.88745 triglyceride backbone [cytoplasm] + 0.28448 C18:0 chain [cytoplasm] + 0.56492 C18:1 chain [cytoplasm]. triglyceride (1-18:0, 2-18:1, 3-18:1) [endoplasmic reticulum membrane] SLIME rxn, no gene assigned.
- diglyceride (1-18:0, 2-18:1) + CDP-ethanolamine → H+ + CMP + phosphatidylethanolamine (1-18:0, 2-18:1) in the endoplasmic reticulum membrane. ethanolaminephosphotransferase (1-18:0, 2-18:1), endoplasmic reticulum membrane, encoded by PAPLA_02595.
- S-adenosyl-L-methionine + phosphatidylethanolamine (1-18:0, 2-18:1) → H+ + S-adenosyl-L-homocysteine + phosphatidyl-N-methylethanolamine (1-18:0, 2-18:1) in the endoplasmic reticulum membrane. PE methyltransferase (1-18:0, 2-18:1), endoplasmic reticulum membrane, encoded by PAPLA_02901.
- S-adenosyl-L-methionine + phosphatidyl-N-methylethanolamine (1-18:0, 2-18:1) → H+ + S-adenosyl-L-homocysteine + phosphatidyl-N,N-dimethylethanolamine (1-18:0, 2-18:1) in the endoplasmic reticulum membrane. phosphatidyl-N-methylethanolamine methyltransferase (1-18:0, 2-18:1), endoplasmic reticulum membrane, encoded by PAPLA_02901.
- S-adenosyl-L-methionine + phosphatidyl-N,N-dimethylethanolamine (1-18:0, 2-18:1) → H+ + S-adenosyl-L-homocysteine + phosphatidylcholine (1-18:0, 2-18:1) in the endoplasmic reticulum membrane. phosphatidyl-N,N-dimethylethanolamine methyltransferase (1-18:0, 2-18:1), endoplasmic reticulum membrane, encoded by PAPLA_02901.
- phosphatidylethanolamine (1-18:0, 2-18:1) [endoplasmic reticulum membrane] ⇌ phosphatidylethanolamine (1-18:0, 2-18:1) [cell envelope]. phosphatidylethanolamine (1-18:0, 2-18:1) transport, ER membrane-cell envelope, no gene assigned.
- H2O + phosphatidylethanolamine (1-18:0, 2-18:1) → 1-acylglycerophosphoethanolamine (18:0) + H+ + oleate in the cell envelope. PE phospholipase B (1-18:0, 2-18:1), cell envelope, encoded by PAPLA_05497.
- phosphatidylethanolamine (1-18:0, 2-18:1) [endoplasmic reticulum membrane] → 0.74605 phosphatidylethanolamine backbone [cytoplasm] + 0.28448 C18:0 chain [cytoplasm] + 0.28246 C18:1 chain [cytoplasm]. phosphatidylethanolamine (1-18:0, 2-18:1) [endoplasmic reticulum membrane] SLIME rxn, no gene assigned.
- diglyceride (1-18:0, 2-18:1) [endoplasmic reticulum membrane] ⇌ diglyceride (1-18:0, 2-18:1) [cytoplasm]. diglyceride (1-18:0, 2-18:1) transport, ER membrane-cytoplasm, no gene assigned.
- diglyceride (1-18:0, 2-18:1) [endoplasmic reticulum membrane] → 0.623 diglyceride backbone [endoplasmic reticulum membrane] + 0.28448 C18:0 chain [cytoplasm] + 0.28246 C18:1 chain [cytoplasm]. diglyceride (1-18:0, 2-18:1) [endoplasmic reticulum membrane] SLIME rxn, no gene assigned.
- oleoyl-CoA [cytoplasm] ⇌ oleoyl-CoA [endoplasmic reticulum membrane]. oleoyl-CoA transport, cytoplasm-ER membrane, no gene assigned.
- oleoyl-CoA + diglyceride (1-16:0, 2-18:1) → CoA + triglyceride (1-16:0, 2-18:1, 3-18:1) in the endoplasmic reticulum membrane. diacylglycerol acyltransferase (1-16:0, 2-18:1, 3-18:1), endoplasmic reticulum membrane, encoded by PAPLA_05949.
- diglyceride (1-18:1, 2-18:1) + oleoyl-CoA → triglyceride (1-18:1, 2-18:1, 3-18:1) + CoA in the endoplasmic reticulum membrane. diacylglycerol acyltransferase (1-18:1, 2-18:1, 3-18:1), endoplasmic reticulum membrane, encoded by PAPLA_05949.
- diglyceride (1-18:1, 2-18:2) + oleoyl-CoA → triglyceride (1-18:1, 2-18:2, 3-18:1) + CoA in the endoplasmic reticulum membrane. diacylglycerol acyltransferase (1-18:1, 2-18:2, 3-18:1), endoplasmic reticulum membrane, encoded by PAPLA_05949.
- oleoyl-CoA + dihydroxyacetone phosphate → acylglycerone phosphate (18:1) + CoA in the endoplasmic reticulum membrane. dihydroxyacetone phosphate acyltransferase (18:1), endoplasmic reticulum membrane, encoded by PAPLA_02784.
- oleoyl-CoA + glycerol 3-phosphate → 1-acyl-sn-glycerol 3-phosphate (18:1) + CoA in the endoplasmic reticulum membrane. glycerol-3-phosphate acyltransferase (18:1), endoplasmic reticulum membrane, encoded by PAPLA_02784.
- oleoyl-CoA + sn-2-acyl-1-lysophosphatidylinositol (18:1) ⇌ 1-phosphatidyl-1D-myo-inositol (1-18:1, 18:1) + CoA in the endoplasmic reticulum membrane. lysoPI acyltransferase (1-18:1, 2-18:1), endoplasmic reticulum membrane, encoded by PAPLA_03755.
- sn-2-acyl-1-lysophosphatidylinositol (18:2) + oleoyl-CoA ⇌ 1-phosphatidyl-1D-myo-inositol (1-18:1, 18:2) + CoA in the endoplasmic reticulum membrane. lysoPI acyltransferase (1-18:1, 2-18:2), endoplasmic reticulum membrane, encoded by PAPLA_03755.
- oleate → 0.28347 fatty acid backbone + 0.28246 C18:1 chain in the cytoplasm. oleate [cytoplasmcell envelope] SLIME rxn, no gene assigned.
- 1-phosphatidyl-1D-myo-inositol 4-phosphate (1-16:0, 2-18:1) [cell envelope] ⇌ 1-phosphatidyl-1D-myo-inositol 4-phosphate (1-16:0, 2-18:1) [cytoplasm]. 1-phosphatidyl-1D-myo-inositol 4-phosphate (1-16:0, 2-18:1) transport, cell envelope-cytoplasm, no gene assigned.
- 1-phosphatidyl-1D-myo-inositol 4-phosphate (1-16:0, 2-18:1) [cell envelope] ⇌ 1-phosphatidyl-1D-myo-inositol 4-phosphate (1-16:0, 2-18:1) [endoplasmic reticulum membrane]. 1-phosphatidyl-1D-myo-inositol 4-phosphate (1-16:0, 2-18:1) transport, cell envelope-endoplasmic reticulum membrane, no gene assigned.
- H2O + 1-phosphatidyl-1D-myo-inositol 4-phosphate (1-16:0, 2-18:1) → phosphate + 1-phosphatidyl-1D-myo-inositol (1-16:0, 2-18:1) in the endoplasmic reticulum membrane. PI 4-P phosphatase (1-16:0, 2-18:1), endoplasmic reticulum membrane, encoded by PAPLA_00633 or PAPLA_05592.
- 1-phosphatidyl-1D-myo-inositol (1-16:0, 2-18:1) [endoplasmic reticulum membrane] ⇌ 1-phosphatidyl-1D-myo-inositol (1-16:0, 2-18:1) [Golgi membrane]. 1-phosphatidyl-1D-myo-inositol (1-16:0, 2-18:1) transport, ER membrane-Golgi membrane, no gene assigned.
- ceramide-1 (C24) [Golgi] + 1-phosphatidyl-1D-myo-inositol (1-16:0, 2-18:1) [Golgi membrane] → inositol-P-ceramide A (C24) [Golgi] + diglyceride (1-16:0, 2-18:1) [Golgi membrane]. IPC synthase (PI (1-16:0, 2-18:1) ceramide-1 (C24)), encoded by PAPLA_04603 and PAPLA_04219.
- diglyceride (1-16:0, 2-18:1) [endoplasmic reticulum membrane] ⇌ diglyceride (1-16:0, 2-18:1) [Golgi membrane]. diglyceride (1-16:0, 2-18:1) transport, ER membrane-Golgi membrane, no gene assigned.
- ceramide-1 (C26) [Golgi] + 1-phosphatidyl-1D-myo-inositol (1-16:0, 2-18:1) [Golgi membrane] → inositol-P-ceramide A (C26) [Golgi] + diglyceride (1-16:0, 2-18:1) [Golgi membrane]. IPC synthase (PI (1-16:0, 2-18:1) ceramide-1 (C26)), encoded by PAPLA_04603 and PAPLA_04219.
- ATP + 1-phosphatidyl-1D-myo-inositol (1-16:0, 2-18:1) → H+ + ADP + 1-phosphatidyl-1D-myo-inositol 4-phosphate (1-16:0, 2-18:1) in the Golgi membrane. phosphatidylinositol 4-kinase (1-16:0, 2-18:1), Golgi membrane, encoded by (PAPLA_00428 and PAPLA_02367) or PAPLA_02367.
- H2O + 1-phosphatidyl-1D-myo-inositol 4-phosphate (1-16:0, 2-18:1) → phosphate + 1-phosphatidyl-1D-myo-inositol (1-16:0, 2-18:1) in the Golgi membrane. PI 4-P phosphatase (1-16:0, 2-18:1), Golgi membrane, encoded by PAPLA_00633 or PAPLA_05592.
- 1-phosphatidyl-1D-myo-inositol (1-16:0, 2-18:1) [endoplasmic reticulum membrane] ⇌ 1-phosphatidyl-1D-myo-inositol (1-16:0, 2-18:1) [nucleus]. 1-phosphatidyl-1D-myo-inositol (1-16:0, 2-18:1) transport, ER membrane-nucleus, no gene assigned.
- ATP + 1-phosphatidyl-1D-myo-inositol (1-16:0, 2-18:1) → ADP + H+ + 1-phosphatidyl-1D-myo-inositol 4-phosphate (1-16:0, 2-18:1) in the nucleus. phosphatidylinositol 4-kinase (1-16:0, 2-18:1), nucleus, encoded by PAPLA_02367.
- ATP + 1-phosphatidyl-1D-myo-inositol 4-phosphate (1-16:0, 2-18:1) → ADP + H+ + 1-phosphatidyl-1D-myo-inositol 4,5-bisphosphate (1-16:0, 2-18:1) in the nucleus. PI 4-P 5-kinase (1-16:0, 2-18:1), nucleus, encoded by PAPLA_01574.
- H2O + 1-phosphatidyl-1D-myo-inositol 4,5-bisphosphate (1-16:0, 2-18:1) → 1D-myo-inositol 1,4,5-trisphosphate + H+ + diglyceride (1-16:0, 2-18:1) in the nucleus. PI 4,5-P2 phospholipase C (1-16:0, 2-18:1), nucleus, encoded by PAPLA_03893.
- diglyceride (1-16:0, 2-18:1) [endoplasmic reticulum membrane] ⇌ diglyceride (1-16:0, 2-18:1) [nucleus]. diglyceride (1-16:0, 2-18:1) transport, ER membrane-nucleus, no gene assigned.
- 1-phosphatidyl-1D-myo-inositol 4,5-bisphosphate (1-16:0, 2-18:1) [cytoplasm] ⇌ 1-phosphatidyl-1D-myo-inositol 4,5-bisphosphate (1-16:0, 2-18:1) [nucleus]. 1-phosphatidyl-1D-myo-inositol 4,5-bisphosphate (1-16:0, 2-18:1) transport, cytoplasm-nucleus, no gene assigned.
- 1-phosphatidyl-1D-myo-inositol (1-16:0, 2-18:1) [endoplasmic reticulum membrane] ⇌ 1-phosphatidyl-1D-myo-inositol (1-16:0, 2-18:1) [vacuolar membrane]. 1-phosphatidyl-1D-myo-inositol (1-16:0, 2-18:1) transport, ER membrane-vacuolar membrane, no gene assigned.
- ATP + 1-phosphatidyl-1D-myo-inositol (1-16:0, 2-18:1) → H+ + ADP + 1-phosphatidyl-1D-myo-inositol 3-phosphate (1-16:0, 2-18:1) in the vacuolar membrane. phosphatidylinositol 3-kinase (1-16:0, 2-18:1), vacuolar membrane, encoded by PAPLA_02262 and PAPLA_03964.
- ATP + 1-phosphatidyl-1D-myo-inositol 3-phosphate (1-16:0, 2-18:1) → H+ + ADP + 1-phosphatidyl-1D-myo-inositol 3,5-bisphosphate (1-16:0, 2-18:1) in the vacuolar membrane. PI 3-P 5-kinase (1-16:0, 2-18:1), vacuolar membrane, encoded by PAPLA_02729 or PAPLA_03129.
- H2O + 1-phosphatidyl-1D-myo-inositol 3,5-bisphosphate (1-16:0, 2-18:1) → phosphate + 1-phosphatidyl-1D-myo-inositol 3-phosphate (1-16:0, 2-18:1) in the vacuolar membrane. PI 3,5-P2 phosphatase (1-16:0, 2-18:1), vacuolar membrane, encoded by (PAPLA_03369 and PAPLA_05592) or (PAPLA_03369 and PAPLA_00633).
- 1-phosphatidyl-1D-myo-inositol 3-phosphate (1-16:0, 2-18:1) [vacuolar membrane] ⇌ 1-phosphatidyl-1D-myo-inositol 3-phosphate (1-16:0, 2-18:1) [endoplasmic reticulum membrane]. 1-phosphatidyl-1D-myo-inositol 3-phosphate (1-16:0, 2-18:1) transport, vacuolar membrane-endoplasmic reticulum membrane, no gene assigned.
- 1-phosphatidyl-1D-myo-inositol 3-phosphate (1-16:0, 2-18:1) [vacuolar membrane] ⇌ 1-phosphatidyl-1D-myo-inositol 3-phosphate (1-16:0, 2-18:1) [Golgi membrane]. 1-phosphatidyl-1D-myo-inositol 3-phosphate (1-16:0, 2-18:1) transport, vacuolar membrane-Golgi membrane, no gene assigned.
- H2O + 1-phosphatidyl-1D-myo-inositol 3-phosphate (1-16:0, 2-18:1) → phosphate + 1-phosphatidyl-1D-myo-inositol (1-16:0, 2-18:1) in the Golgi membrane. PI 3-P phosphatase (1-16:0, 2-18:1), Golgi membrane, encoded by PAPLA_05592.
- 1-phosphatidyl-1D-myo-inositol 3,5-bisphosphate (1-16:0, 2-18:1) [vacuolar membrane] ⇌ 1-phosphatidyl-1D-myo-inositol 3,5-bisphosphate (1-16:0, 2-18:1) [cytoplasm]. 1-phosphatidyl-1D-myo-inositol 3,5-bisphosphate (1-16:0, 2-18:1) transport, vacuolar membrane-cytoplasm, no gene assigned.
- 1-phosphatidyl-1D-myo-inositol 3,5-bisphosphate (1-16:0, 2-18:1) [vacuolar membrane] ⇌ 1-phosphatidyl-1D-myo-inositol 3,5-bisphosphate (1-16:0, 2-18:1) [cell envelope]. 1-phosphatidyl-1D-myo-inositol 3,5-bisphosphate (1-16:0, 2-18:1) transport, vacuolar membrane-cell envelope, no gene assigned.
- H2O + 1-phosphatidyl-1D-myo-inositol 3,5-bisphosphate (1-16:0, 2-18:1) → phosphate + 1-phosphatidyl-1D-myo-inositol 3-phosphate (1-16:0, 2-18:1) in the cell envelope. PI 3,5-P2 phosphatase (1-16:0, 2-18:1), cell envelope, encoded by PAPLA_00633.
- H2O + 1-phosphatidyl-1D-myo-inositol 3-phosphate (1-16:0, 2-18:1) → 1-phosphatidyl-1D-myo-inositol (1-16:0, 2-18:1) + phosphate in the cell envelope. PI 3-P phosphatase (1-16:0, 2-18:1), cell envelope, encoded by PAPLA_00633.
- ATP + 1-phosphatidyl-1D-myo-inositol (1-16:0, 2-18:1) → 1-phosphatidyl-1D-myo-inositol 4-phosphate (1-16:0, 2-18:1) + H+ + ADP in the vacuolar membrane. phosphatidylinositol 4-kinase (1-16:0, 2-18:1), vacuolar membrane, no gene assigned.
- 1-phosphatidyl-1D-myo-inositol (1-16:0, 2-18:1) [endoplasmic reticulum membrane] → 0.83706 1-phosphatidyl-1D-myo-inositol backbone [cytoplasm] + 0.25642 C16:0 chain [cytoplasm] + 0.28246 C18:1 chain [cytoplasm]. 1-phosphatidyl-1D-myo-inositol (1-16:0, 2-18:1) [endoplasmic reticulum membrane] SLIME rxn, no gene assigned.
- 1-phosphatidyl-1D-myo-inositol 4,5-bisphosphate (1-16:0, 2-18:1) [cytoplasm] ⇌ 1-phosphatidyl-1D-myo-inositol 4,5-bisphosphate (1-16:0, 2-18:1) [cell envelope]. 1-phosphatidyl-1D-myo-inositol 4,5-bisphosphate (1-16:0, 2-18:1) transport, cytoplasm-cell envelope, no gene assigned.
- CDP-diacylglycerol (1-16:0, 2-18:1) + L-serine → H+ + CMP + phosphatidyl-L-serine (1-16:0, 2-18:1) in the endoplasmic reticulum membrane. PS synthase (1-16:0, 2-18:1), endoplasmic reticulum membrane, encoded by PAPLA_00682.
- phosphatidyl-L-serine (1-16:0, 2-18:1) [endoplasmic reticulum membrane] ⇌ phosphatidyl-L-serine (1-16:0, 2-18:1) [cell envelope]. phosphatidyl-L-serine (1-16:0, 2-18:1) transport, ER membrane-cell envelope, no gene assigned.
- H2O + phosphatidyl-L-serine (1-16:0, 2-18:1) → 1-acylglycerophosphoserine (16:0) + H+ + oleate in the cell envelope. PS phospholipase B (1-16:0, 2-18:1), cell envelope, encoded by PAPLA_05497.
- phosphatidyl-L-serine (1-16:0, 2-18:1) [endoplasmic reticulum membrane] ⇌ phosphatidyl-L-serine (1-16:0, 2-18:1) [mitochondrial membrane]. phosphatidyl-L-serine (1-16:0, 2-18:1) transport, ER membrane-mitochondrial membrane, no gene assigned.
- H+ + phosphatidyl-L-serine (1-16:0, 2-18:1) → CO2 + phosphatidylethanolamine (1-16:0, 2-18:1) in the mitochondrial membrane. PS decarboxylase (1-16:0, 2-18:1), mitochondrial membrane, encoded by PAPLA_00279.
- phosphatidylethanolamine (1-16:0, 2-18:1) [endoplasmic reticulum membrane] ⇌ phosphatidylethanolamine (1-16:0, 2-18:1) [mitochondrial membrane]. phosphatidylethanolamine (1-16:0, 2-18:1) transport, ER membrane-mitochondrial membrane, no gene assigned.
- phosphatidyl-L-serine (1-16:0, 2-18:1) [endoplasmic reticulum membrane] ⇌ phosphatidyl-L-serine (1-16:0, 2-18:1) [vacuolar membrane]. phosphatidyl-L-serine (1-16:0, 2-18:1) transport, ER membrane-vacuolar membrane, no gene assigned.
- H+ + phosphatidyl-L-serine (1-16:0, 2-18:1) → CO2 + phosphatidylethanolamine (1-16:0, 2-18:1) in the vacuolar membrane. PS decarboxylase (1-16:0, 2-18:1), vacuolar membrane, encoded by PAPLA_01262 or PAPLA_02654.
- phosphatidylethanolamine (1-16:0, 2-18:1) [endoplasmic reticulum membrane] ⇌ phosphatidylethanolamine (1-16:0, 2-18:1) [vacuolar membrane]. phosphatidylethanolamine (1-16:0, 2-18:1) transport, ER membrane-vacuolar membrane, no gene assigned.
- phosphatidyl-L-serine (1-16:0, 2-18:1) [endoplasmic reticulum membrane] → 0.762 phosphatidyl-L-serine backbone [endoplasmic reticulum membrane] + 0.25642 C16:0 chain [cytoplasm] + 0.28246 C18:1 chain [cytoplasm]. phosphatidyl-L-serine (1-16:0, 2-18:1) [endoplasmic reticulum membrane] SLIME rxn, no gene assigned.
- H2O + phosphatidate (1-16:0, 2-18:1) → phosphate + diglyceride (1-16:0, 2-18:1) in the endoplasmic reticulum membrane. PA phosphatase (1-16:0, 2-18:1), endoplasmic reticulum membrane, encoded by PAPLA_05530.
- diglyceride (1-16:0, 2-18:1) + CDP-choline → H+ + CMP + phosphatidylcholine (1-16:0, 2-18:1) in the endoplasmic reticulum membrane. cholinephosphotransferase (1-16:0, 2-18:1), endoplasmic reticulum membrane, encoded by PAPLA_02595.
- H2O + phosphatidylcholine (1-16:0, 2-18:1) → H+ + oleate + 1-acylglycerophosphocholine (16:0) in the endoplasmic reticulum membrane. PC phospholipase B (1-16:0, 2-18:1), endoplasmic reticulum membrane, encoded by PAPLA_03331 or PAPLA_03332.
- phosphatidylcholine (1-16:0, 2-18:1) [endoplasmic reticulum membrane] ⇌ phosphatidylcholine (1-16:0, 2-18:1) [cell envelope]. phosphatidylcholine (1-16:0, 2-18:1) transport, ER membrane-cell envelope, no gene assigned.
- H2O + phosphatidylcholine (1-16:0, 2-18:1) → 1-acylglycerophosphocholine (16:0) + H+ + oleate in the cell envelope. PC phospholipase B (1-16:0, 2-18:1), cell envelope, encoded by PAPLA_05497.
- H2O + phosphatidylcholine (1-16:0, 2-18:1) → choline + H+ + phosphatidate (1-16:0, 2-18:1) in the cell envelope. PC phospholipase D (1-16:0, 2-18:1), cell envelope, encoded by PAPLA_05089 or PAPLA_05090 or PAPLA_05214.
- phosphatidate (1-16:0, 2-18:1) [endoplasmic reticulum membrane] ⇌ phosphatidate (1-16:0, 2-18:1) [cell envelope]. phosphatidate (1-16:0, 2-18:1) transport, ER membrane-cell envelope, no gene assigned.
- phosphatidylcholine (1-16:0, 2-18:1) [endoplasmic reticulum membrane] ⇌ phosphatidylcholine (1-16:0, 2-18:1) [lipid particle]. phosphatidylcholine (1-16:0, 2-18:1) transport, ER membrane-lipid particle, no gene assigned.
- phosphatidylcholine (1-16:0, 2-18:1) [endoplasmic reticulum membrane] → 0.74407 phosphatidylcholine backbone [cytoplasm] + 0.25642 C16:0 chain [cytoplasm] + 0.28246 C18:1 chain [cytoplasm]. phosphatidylcholine (1-16:0, 2-18:1) [endoplasmic reticulum membrane] SLIME rxn, no gene assigned.
- diglyceride (1-16:0, 2-18:1) + CTP → H+ + phosphatidate (1-16:0, 2-18:1) + CDP in the endoplasmic reticulum membrane. DAG kinase (1-16:0, 2-18:1), endoplasmic reticulum membrane, encoded by PAPLA_05258.
- phosphatidate (1-16:0, 2-18:1) [endoplasmic reticulum membrane] ⇌ phosphatidate (1-16:0, 2-18:1) [Golgi membrane]. phosphatidate (1-16:0, 2-18:1) transport, ER membrane-Golgi membrane, no gene assigned.
- phosphatidate (1-16:0, 2-18:1) [endoplasmic reticulum membrane] ⇌ phosphatidate (1-16:0, 2-18:1) [mitochondrial membrane]. phosphatidate (1-16:0, 2-18:1) transport, ER membrane-mitochondrial membrane, no gene assigned.
- phosphatidate (1-16:0, 2-18:1) [endoplasmic reticulum membrane] ⇌ phosphatidate (1-16:0, 2-18:1) [vacuolar membrane]. phosphatidate (1-16:0, 2-18:1) transport, ER membrane-vacuolar membrane, no gene assigned.
- phosphatidate (1-16:0, 2-18:1) + ATP ⇌ ADP + 1,2-diacylglycerol 3-diphosphate (1-16:0, 2-18:1) in the vacuolar membrane. PA kinase (1-16:0, 2-18:1), vacuolar membrane, no gene assigned.
- H2O + 1,2-diacylglycerol 3-diphosphate (1-16:0, 2-18:1) → phosphate + phosphatidate (1-16:0, 2-18:1) + H+ in the vacuolar membrane. DGPP phosphatase (1-16:0, 2-18:1), vacuolar membrane, encoded by PAPLA_05340.
- H2O + phosphatidate (1-16:0, 2-18:1) → phosphate + diglyceride (1-16:0, 2-18:1) in the vacuolar membrane. PA phosphatase (1-16:0, 2-18:1), vacuolar membrane, encoded by PAPLA_05340.
- diglyceride (1-16:0, 2-18:1) [endoplasmic reticulum membrane] ⇌ diglyceride (1-16:0, 2-18:1) [vacuolar membrane]. diglyceride (1-16:0, 2-18:1) transport, ER membrane-vacuolar membrane, no gene assigned.
- diglyceride (1-16:0, 2-18:1) + CDP-ethanolamine → H+ + CMP + phosphatidylethanolamine (1-16:0, 2-18:1) in the endoplasmic reticulum membrane. ethanolaminephosphotransferase (1-16:0, 2-18:1), endoplasmic reticulum membrane, encoded by PAPLA_02595.
- S-adenosyl-L-methionine + phosphatidylethanolamine (1-16:0, 2-18:1) → H+ + S-adenosyl-L-homocysteine + phosphatidyl-N-methylethanolamine (1-16:0, 2-18:1) in the endoplasmic reticulum membrane. PE methyltransferase (1-16:0, 2-18:1), endoplasmic reticulum membrane, encoded by PAPLA_02901.
- S-adenosyl-L-methionine + phosphatidyl-N-methylethanolamine (1-16:0, 2-18:1) → H+ + S-adenosyl-L-homocysteine + phosphatidyl-N,N-dimethylethanolamine (1-16:0, 2-18:1) in the endoplasmic reticulum membrane. phosphatidyl-N-methylethanolamine methyltransferase (1-16:0, 2-18:1), endoplasmic reticulum membrane, encoded by PAPLA_02901.
- S-adenosyl-L-methionine + phosphatidyl-N,N-dimethylethanolamine (1-16:0, 2-18:1) → H+ + S-adenosyl-L-homocysteine + phosphatidylcholine (1-16:0, 2-18:1) in the endoplasmic reticulum membrane. phosphatidyl-N,N-dimethylethanolamine methyltransferase (1-16:0, 2-18:1), endoplasmic reticulum membrane, encoded by PAPLA_02901.
- phosphatidylethanolamine (1-16:0, 2-18:1) [endoplasmic reticulum membrane] ⇌ phosphatidylethanolamine (1-16:0, 2-18:1) [cell envelope]. phosphatidylethanolamine (1-16:0, 2-18:1) transport, ER membrane-cell envelope, no gene assigned.
- H2O + phosphatidylethanolamine (1-16:0, 2-18:1) → 1-acylglycerophosphoethanolamine (16:0) + H+ + oleate in the cell envelope. PE phospholipase B (1-16:0, 2-18:1), cell envelope, encoded by PAPLA_05497.
- phosphatidylethanolamine (1-16:0, 2-18:1) [endoplasmic reticulum membrane] → 0.71799 phosphatidylethanolamine backbone [cytoplasm] + 0.25642 C16:0 chain [cytoplasm] + 0.28246 C18:1 chain [cytoplasm]. phosphatidylethanolamine (1-16:0, 2-18:1) [endoplasmic reticulum membrane] SLIME rxn, no gene assigned.
- diglyceride (1-16:0, 2-18:1) [endoplasmic reticulum membrane] ⇌ diglyceride (1-16:0, 2-18:1) [cytoplasm]. diglyceride (1-16:0, 2-18:1) transport, ER membrane-cytoplasm, no gene assigned.
- diglyceride (1-16:0, 2-18:1) [endoplasmic reticulum membrane] → 0.59494 diglyceride backbone [endoplasmic reticulum membrane] + 0.25642 C16:0 chain [cytoplasm] + 0.28246 C18:1 chain [cytoplasm]. diglyceride (1-16:0, 2-18:1) [endoplasmic reticulum membrane] SLIME rxn, no gene assigned.
- 1-acyl-sn-glycerol 3-phosphate (16:0) [endoplasmic reticulum membrane] ⇌ 1-acyl-sn-glycerol 3-phosphate (16:0) [vacuolar membrane]. 1-acyl-sn-glycerol 3-phosphate (16:0) transport, ER membrane-vacuolar membrane, no gene assigned.
- H2O + 1-acyl-sn-glycerol 3-phosphate (16:0) → phosphate + 1-monoglyceride (16:0) in the vacuolar membrane. lysoPA phosphatase (16:0), vacuolar membrane, encoded by PAPLA_05340.
- 1-monoglyceride (16:0) [endoplasmic reticulum membrane] ⇌ 1-monoglyceride (16:0) [vacuolar membrane]. 1-monoglyceride (16:0) transport, ER membrane-vacuolar membrane, no gene assigned.
- palmitoyl-CoA + glycerol 3-phosphate → CoA + 1-acyl-sn-glycerol 3-phosphate (16:0) in the endoplasmic reticulum membrane. glycerol-3-phosphate acyltransferase (16:0), endoplasmic reticulum membrane, encoded by PAPLA_02784.
- palmitoyl-CoA + sn-2-acyl-1-lysophosphatidylinositol (18:1) ⇌ 1-phosphatidyl-1D-myo-inositol (1-16:0, 18:1) + CoA in the endoplasmic reticulum membrane. lysoPI acyltransferase (1-16:0, 2-18:1), endoplasmic reticulum membrane, encoded by PAPLA_03755.
- sn-2-acyl-1-lysophosphatidylinositol (18:2) + palmitoyl-CoA ⇌ 1-phosphatidyl-1D-myo-inositol (1-16:0, 18:2) + CoA in the endoplasmic reticulum membrane. lysoPI acyltransferase (1-16:0, 2-18:2), endoplasmic reticulum membrane, encoded by PAPLA_03755.
- H2O + cardiolipin (1-16:0, 2-18:1, 3-16:0, 4-18:1) → monolysocardiolipin (1-16:0, 2-18:1, 4-18:1) + H+ + palmitate in the mitochondrial membrane. CL (1-16:0, 2-18:1, 3-16:0, 4-18:1) phospholipase (3-position), mitochondrial membrane, no gene assigned.
- phosphatidate (1-18:1, 2-18:1) + CTP + H+ ⇌ CDP-diacylglycerol (1-18:1, 2-18:1) + diphosphate in the mitochondrial membrane. CDP-diacylglycerol synthase (1-18:1, 2-18:1), mitochondrial membrane, encoded by PAPLA_02551.
- phosphatidate (1-18:1, 2-18:2) + CTP + H+ ⇌ CDP-diacylglycerol (1-18:1, 2-18:2) + diphosphate in the mitochondrial membrane. CDP-diacylglycerol synthase (1-18:1, 2-18:2), mitochondrial membrane, encoded by PAPLA_02551.
- CMP [mitochondrion] + CTP [cytoplasm] + 2 H+ [cytoplasm] → CMP [cytoplasm] + CTP [mitochondrion] + 2 H+ [mitochondrion]. CTP/CMP antiport, encoded by PAPLA_01214.
- cytosine [extracellular] + H+ [extracellular] → cytosine [cytoplasm] + H+ [cytoplasm]. cytosine transport, encoded by PAPLA_02058 or PAPLA_05347.
- (R)-lactate [extracellular] + H+ [extracellular] ⇌ (R)-lactate [cytoplasm] + H+ [cytoplasm]. D-lactate transport, encoded by PAPLA_01185 or PAPLA_05646.
- (R)-lactate + H+ ⇌ H2O + methylglyoxal in the cytoplasm. (R)-lactate hydro-lyase (EC 4.2.1.130), encoded by PAPLA_04795.
- (R)-lactate [cytoplasm] + H+ [cytoplasm] → (R)-lactate [mitochondrion] + H+ [mitochondrion]. D-lactate transport, no gene assigned.
- episterol [extracellular] ⇌ episterol [cytoplasm]. episterol transport, encoded by PAPLA_02604 or PAPLA_03544 or PAPLA_05298 or PAPLA_06204.
- episterol [cytoplasm] ⇌ episterol [endoplasmic reticulum membrane]. episterol transport, cytoplasm-ER membrane, no gene assigned.
- episterol [endoplasmic reticulum membrane] ⇌ episterol [lipid particle]. episterol transport, ER membrane-lipid particle, no gene assigned.
- ergosterol [extracellular] ⇌ ergosterol [cytoplasm]. ergosterol transport, encoded by PAPLA_02604 or PAPLA_03544 or PAPLA_05298 or PAPLA_06204.
- ergosterol + UDP-D-glucose → ergosterol 3-beta-D-glucoside + H+ + UDP in the cytoplasm. UDP-glucose:ergosterol glucosyltransferase (EC 2.4.1.173), encoded by PAPLA_00335 or PAPLA_01004.
- ergosterol [endoplasmic reticulum] ⇌ ergosterol [cytoplasm]. ergosterol transport, no gene assigned.
- ergosterol [cytoplasm] ⇌ ergosterol [lipid particle]. ergosterol transport, no gene assigned.
- ergosterol [cytoplasm] ⇌ ergosterol [cell envelope]. ergosterol transport, no gene assigned.
- ergosterol [cytoplasm] ⇌ ergosterol [endoplasmic reticulum membrane]. ergosterol transport, cytoplasm-ER membrane, no gene assigned.
- ergosterol [endoplasmic reticulum] ⇌ ergosterol [endoplasmic reticulum membrane]. ergosterol transport, ER-ER membrane, no gene assigned.
- FADH2 [mitochondrion] → FADH2 [cytoplasm]. fadH2 transport, encoded by PAPLA_05460.
- fecosterol [extracellular] ⇌ fecosterol [cytoplasm]. fecosterol transport, encoded by PAPLA_02604 or PAPLA_03544 or PAPLA_05298 or PAPLA_06204.
- fecosterol [cytoplasm] ⇌ fecosterol [endoplasmic reticulum membrane]. fecosterol transport, cytoplasm-ER membrane, no gene assigned.
- fecosterol [endoplasmic reticulum membrane] ⇌ fecosterol [lipid particle]. fecosterol transport, ER membrane-lipid particle, no gene assigned.
- glutathione [extracellular] → glutathione [cytoplasm]. glutathione transport, encoded by PAPLA_00954 or PAPLA_01059 or PAPLA_01771 or PAPLA_04693.
- ATP [cytoplasm] + glutathione [cytoplasm] + H2O [cytoplasm] → ADP [cytoplasm] + glutathione [vacuole] + H+ [cytoplasm] + phosphate [cytoplasm]. reduced glutathione via ABC system, encoded by PAPLA_00364 or PAPLA_00768 or PAPLA_01952 or PAPLA_05368.
- glutathione [cytoplasm] ⇌ glutathione [vacuole]. glutathione transport, encoded by PAPLA_00364 or PAPLA_00768 or PAPLA_01952 or PAPLA_05368.
- glutathione → L-cysteinylglycine + 5-oxo-L-proline in the cytoplasm. Glutathione-specific gamma-glutamylcyclotransferase (Gamma-GCG) (EC 4.3.2.-), encoded by PAPLA_02023.
- ATP + 2 H2O + 5-oxo-L-proline → ADP + H+ + L-glutamate + phosphate in the cytoplasm. 5-oxo-L-proline amidohydrolase (ATP-hydrolysing) (EC 3.5.2.9), encoded by PAPLA_05383 or PAPLA_06045 or PAPLA_06046.
- glutathione + RX ⇌ HX + R-S-glutathione in the cytoplasm. Glutathione S-transferase 1 (EC 2.5.1.18) (GST-I), encoded by PAPLA_02318.
- 2 glutathione + dehydroascorbate ⇌ glutathione disulfide + ascorbate in the cytoplasm. glutathione:dehydroascorbate oxidoreductase (EC 1.8.5.1, 2.5.1.18), encoded by PAPLA_02318.
- guanine [extracellular] + H+ [extracellular] ⇌ guanine [cytoplasm] + H+ [cytoplasm]. guanine transport, encoded by PAPLA_02058 or PAPLA_05347.
- guanine [cytoplasm] ⇌ guanine [mitochondrion]. guanine transport, no gene assigned.
- H+ [extracellular] + myo-inositol [extracellular] → H+ [cytoplasm] + myo-inositol [cytoplasm]. inositol transport, encoded by PAPLA_00061 or PAPLA_04658.
- myo-inositol [cytoplasm] ⇌ myo-inositol [endoplasmic reticulum membrane]. myo-inositol transport, cytoplasm-ER membrane, no gene assigned.
- CDP-diacylglycerol (1-18:1, 2-18:1) + myo-inositol → 1-phosphatidyl-1D-myo-inositol (1-18:1, 2-18:1) + H+ + CMP in the endoplasmic reticulum membrane. PI synthase (1-18:1, 2-18:1), endoplasmic reticulum membrane, encoded by PAPLA_00854.
- 1-phosphatidyl-1D-myo-inositol (1-18:1, 2-18:1) [endoplasmic reticulum membrane] → 0.8631 1-phosphatidyl-1D-myo-inositol backbone [cytoplasm] + 0.56492 C18:1 chain [cytoplasm]. 1-phosphatidyl-1D-myo-inositol (1-18:1, 2-18:1) [endoplasmic reticulum membrane] SLIME rxn, no gene assigned.
- CDP-diacylglycerol (1-18:1, 2-18:2) + myo-inositol → 1-phosphatidyl-1D-myo-inositol (1-18:1, 2-18:2) + H+ + CMP in the endoplasmic reticulum membrane. PI synthase (1-18:1, 2-18:2), endoplasmic reticulum membrane, encoded by PAPLA_00854.
- 1-phosphatidyl-1D-myo-inositol (1-18:1, 2-18:2) [endoplasmic reticulum membrane] → 0.28044 C18:2 chain [cytoplasm] + 0.86108 1-phosphatidyl-1D-myo-inositol backbone [cytoplasm] + 0.28246 C18:1 chain [cytoplasm]. 1-phosphatidyl-1D-myo-inositol (1-18:1, 2-18:2) [endoplasmic reticulum membrane] SLIME rxn, no gene assigned.
- iron(2+) [extracellular] → iron(2+) [cytoplasm]. iron (II) transport, encoded by PAPLA_01111.
- iron(2+) [cytoplasm] → iron(2+) [mitochondrion]. iron (II) transport, no gene assigned.
- NADPH [cytoplasm] + 2 iron(3+) [extracellular] ⇌ H+ [cytoplasm] + 2 iron(2+) [cytoplasm] + NADP(+) [cytoplasm]. Fe(II):NADP+ oxidoreductase (EC 1.16.1.7), encoded by PAPLA_01625 or PAPLA_02817.
- NADPH [cytoplasm] + 2 iron(3+) [vacuole] ⇌ H+ [cytoplasm] + 2 iron(2+) [cytoplasm] + NADP(+) [cytoplasm]. Fe(II):NADP+ oxidoreductase (EC 1.16.1.7), encoded by PAPLA_01625 or PAPLA_02817.
- D-arabinose + NADP(+) → D-arabinono-1,4-lactone + H+ + NADPH in the cytoplasm. D-arabinose 1-dehydrogenase (NADP) (EC 1.1.1.117), encoded by PAPLA_01202 or PAPLA_02343 or PAPLA_03365 or PAPLA_03526 or PAPLA_03552 or PAPLA_04010 or PAPLA_04731 or PAPLA_06040.
- H+ + NADPH + 2 quinone ⇌ NADP(+) + 2 1,4-benzosemiquinone in the cytoplasm. NADPH2:quinone oxidoreductase (EC 1.6.5.5), encoded by PAPLA_03631.
- NADP(+) + (S)-benzoin ⇌ H+ + NADPH + benzil in the cytoplasm. Benzil reductase ((S)-benzoin forming) IRC24 (EC 1.1.1.320) (Increased recombination centers protein 24), encoded by PAPLA_01049 or PAPLA_01076 or PAPLA_01615.
- NADP(+) + pyridoxine ⇌ H+ + NADPH + pyridoxal in the cytoplasm. Pyridoxine:NADP+ 4-oxidoreductase (EC 1.1.1.65), encoded by PAPLA_03003 or PAPLA_04650.
- ATP + pyridoxal → ADP + H+ + pyridoxal 5'-phosphate in the cytoplasm. pyridoxal kinase, encoded by PAPLA_04554.
- NADP(+) [cytoplasm] ⇌ NADP(+) [endoplasmic reticulum]. NADP(+) transport, no gene assigned.
- H+ [extracellular] + L-alanine [extracellular] ⇌ H+ [cytoplasm] + L-alanine [cytoplasm]. L-alanine transport, encoded by PAPLA_01080 or PAPLA_01390 or PAPLA_01763 or PAPLA_01769 or PAPLA_02034 or PAPLA_02843 or PAPLA_02910 or PAPLA_04133 or PAPLA_04196 or PAPLA_04673 or PAPLA_04715 or PAPLA_05196 or PAPLA_05696.